Pathway figure: Structure-based phylogenetic tree of ATPase enzymes
Paper: Tracking in atomic detail the functional specializations in viral RecA helicases that occur during evolution. Kamel El Omari, et al. Nucleic Acids Res. 2013 Nov;41(20):9396-9410. PMC3814363, F4
Possible Homo sapiens genes, matched automatically to the figure's text: RAD50, CFTR, MMAA, GET3, DMC1, ELP4, RHO

Caption: Structure-based phylogenetic tree of ATPase enzymes. The matrix of evolutionary distances was calculated with SHP (). The rectangle corresponds to a close-up view of the members of the RecA family. Abbreviations (In alphabetical order; Protein Data Bank accession codes are quoted in brackets): AfGspE, archaeal secretion ATPase, (2Oap); CFTR, Cystic Fibrosis Transmembrane Conductance Regulation, (1Xmi); Clamp Loader, eukaryotic clamp loader, (1Sxj); CobA, corrinoid adenosyltransferase, (1G64); CobU, adenosylcobinamide kinase/adenosylcobinamide phosphate guanylyltransferase, (1Cbu); DMC1, meiotic recombination protein, (2Zjb); DnaB, Thermus aquaticus DNAb, (2Q6t); Elp4, elongator complex protein 4, (4A8j); ESCN, prototypical T3ss ATPase EscN, (2Obl); F1-ATP Synthase-α, ATP synthase subunit-α heart isoform, (2Jj1); F1-ATPase-β, bovine mitochondrial F1-ATPase, (1E1r); FbpC, Fe(3+) ions import ATP-binding protein FbpC, (3Fvq); FtsK, DNA translocase FtsK, (2Iut); G40P, ATPase domain of G40P, (3Bh0); Get3, ATPase Get3, (3Sja); GkDnaC, Geobacillus kaustophilus DnaC, (2Vyf); GsDnaB, Geobacillus stearothermophilus DnaB, (2R6c); IoID, Aquifex Aeolicus ABC transporter, (2Pcj); KaiC, Circadian clock protein kinase KaiC, (3K0e); MalK, maltose/maltodextrin import ATP-binding protein, (2Awn); MipZ, bacterial cell division regulator protein MipZ, (2Xit); MMAA, methylmalonic aciduria type A protein, (2Www); Msb8, Thermotoga maritima Abc transporter ATPp-binding protein, (1Vpl); MutS, DNA mismatch repair protein MutS, (1Ewq); P-gp, multidrug resistance protein Pgp-1, (4F4c); PH0284, Upf0273 Protein Ph0284, (2Dr3); PilT, twitching motility protein PilT, (2Gsz); Psy3, Platinum sensitivity protein 3, (4Dt1); Rad50, Dna Double-Strand Break Repair Rad50 Atpase, (3Qku); Rad51, DNA repair protein Rad51, (1Szp); RadA, DNA repair and recombination protein RadA, (4Dc9); RecA, Recombinase A, (1Mo4); RepA, regulatory protein RepA, (1G8y); Rho, transcription termination factor Rho, (3Ice); Rli1p, translation initiation factor, (3J16); RNT1, regulator of nonsense transcripts 1, (2Wjy); SMC, chromosome partition protein, (4I99); Sso2452, putative uncharacterized protein, (2W0m); T7Gp4, T7 DNA Primase/Helicase, (1Cr1); TK, thymidine kinase, (2Ja1); TrwB, conjugal transfer protein TrwB, (1E9r); V1-ATPase, V-Type sodium ATPase, (3VR4); VirB4, type IV secretory pathway Virb4 components-like protein, (4Ag6); Vps4, vacuolar protein sorting-associated protein 4, (3Eih); XDP, Xpd/Rad3 related DNA helicase, (3Crv).
